DHX9 (DEAH (Asp-Glu-Ala-His) box polypeptide 9)
Signalling relations curated in SPIKE. Organism: Homo sapiens.

- Member of: DEAD (family); Spliceosomal E Complex (complex); Spliceosomal active C complex with lariat containi (complex)
- Upstream: ATR regulates (effect not stated) DHX9 by phosphorylation. Stokes et al (Comb Lab) [Stokes 2007, PMID 18077418]
- Upstream: ATM regulates (effect not stated) DHX9 by phosphorylation
- Downstream: DHX9 activates (+) WRN. In Vitro [Chakraborty 2010, PMID 20385589]
- Interacts with: TOP1 (Y2H) [PMID 17145710]; TRAF6 (Y2H) [PMID 17145710, 17353931]; GRB2 (Y2H) [PMID 17145710]; STAU1 (Y2H) [PMID 15121898, 17145710]; XRCC6 (IP) [PMID 15613478]; ZMAT3 (IP) [PMID 18519039]; MAP3K1 (Y2H) [PMID 14743216, 17145710]; NFKB2 (Y2H) [PMID 14743216, 17145710]; PINX1 (IP) [PMID 17353931]; NXF1 (IP) [PMID 10924507, 16713569]; SF3A2 [PMID 17332742]; SEC14L2 [PMID 10924507]; HLA-B (Y2H) [PMID 17145710, 17353931]; BRCA1 (IP) [PMID 16713569]; YWHAZ [PMID 15161933]; RELA (Y2H) [PMID 14743216, 15355351, 17145710]; ARHGDIA (IP) [PMID 17353931]; POLR2B (IP) [PMID 9662397]; DDX21 (Y2H) [PMID 17145710]; PRMT1 (IP) [PMID 15084609, 16713569]; LYAR (IP) [PMID 17353931]; HNRNPA2B1 (IP) [PMID 18519039]; CNBP (Y2H) [PMID 17145710, 17353931]; TNFRSF14 (Y2H) [PMID 17145710, 17353931]; TNFRSF10D (IP) [PMID 17353931]
- Interacts with: MAP3K14 (Y2H) [PMID 14743216, 17145710]; MAP4K4 [PMID 14743216]; EPB41 (IP) [PMID 17353931]